ACIN1: innate immunity interactions
Curated in InnateDB. Organism: Homo sapiens.

- BMI1 interacts with ACIN1 (physical association). coimmunoprecipitation, epithelial cell, prostate gland, PMID 24457600; affinity chromatography technology, PMID 24457600
- SUZ12 interacts with ACIN1 (physical association). anti bait coimmunoprecipitation, epithelial cell, prostate gland, PMID 24457600; affinity chromatography technology, PMID 24457600